Organism: Homo sapiens

Regulation collected from pathway and interaction resources:
1. HLA-C (HLA class I histocompatibility antigen, C alpha chain) activates [this gene product] [CellChatDB, Cellinker, HINT, HPRD, ICELLNET, IntAct, Lit-BM-17, Wang; PMID 28484462, 30761133, 10850706, 24018270, 33846289, 10190900, 11955593, 15580655, 18322206]
2. HLA-A (HLA class I histocompatibility antigen, A alpha chain) activates [this gene product] [Cellinker, Wang; PMID 31210416]
3. Signalling regulators without a cited paper, each activates [this gene product]: HLA-B, HLA-E, HLA-F, HLA-G [Wang]
4. Binding partners, no direction known: [this gene product] [HINT, HPRD; PMID 10097129, 10850706]

Intercellular roles and location: adhesion, cell adhesion, cell surface, extracellular, plasma membrane, plasma membrane transmembrane, receptor, transmembrane

Target: KIR2DL2
Identifier: P43627
Protein name: Killer cell immunoglobulin-like receptor 2DL2